Pathway figure: Binding of M-T5 to cellular Akt induces phosphorylation of Akt and is a key restriction determinant for MYXV permissiveness in type II human cancer cells
Paper: Pharmacological Manipulation of the Akt Signaling Pathway Regulates Myxoma Virus Replication and Tropism in Human Cancer Cells . Steven J. Werden, et al. J Virol. 2010 Apr;84(7):3287-3302. PMC2838123, F7

Caption: Binding of M-T5 to cellular Akt induces phosphorylation of Akt and is a key restriction determinant for MYXV permissiveness in type II human cancer cells. Phosphorylation of Akt at residue Thr308 by PDK1 induces a conformational change to Akt, which allows M-T5 to bind. Binding of M-T5 to the hemi-phosphorylated Akt promotes the subsequent phosphorylation of Ser473 by mTORC2. Once fully phosphorylated, Akt activates various downstream signaling cascades important for MYXV replication in the human cancer cells. Type I cells are constitutively in conformation IV and are permissive for both wild-type MYXV and vMyxT5KO. Type III cells are constitutively trapped in conformation I and are nonpermissive for both wild-type MYXV and vMyxT5KO.
